A drug

Properties:
Formula: C19H28N4O5S2
Exact mass: 456.1501
Mol weight: 456.58

Efficacy:
Anti-ulcerative, H2 receptor antagonist

Targets:
HRH2

Interactions:
Drug interaction

Class:
Gastrointestinal agent
DG01975  Agents for peptic ulcer
DG01481  Histamine receptor H2 antagonist

Name of this drug: Osutidine (JAN/INN)
KEGG drug D01193
Also called: T 593

Classification:
Drug groups > Gastrointestinal agent > DG01975  Agents for peptic ulcer > DG01481  Histamine receptor H2 antagonist
Target-based classification of drugs > G Protein-coupled receptors > Rhodopsin family > Histamine > HRH2

Cross-references:
CAS: 140695-21-2
PubChem: 7848256
ChEBI: 31939
LigandBox: D01193
J-GLOBAL: J580.250D
